Equation: GDP-beta-L-colitose + NADP(+) = GDP-4-dehydro-3,6-dideoxy-alpha-D-mannose + NADPH + H(+)
Left side:
- GDP-beta-L-colitose [GDP-β-L-colitose(2−)]: CHEBI:73932; formula C16H23N5O14P2, charge -2; SMILES C[C@@H]1O[C@H](OP(=O)([O-])OP(=O)([O-])OC[C@H]2O[C@@H](n3cnc4c(=O)[nH]c(N)nc43)[C@H](O)[C@@H]2O)[C@@H](O)C[C@@H]1O
- NADP(+) [NADP(3−)]: CHEBI:58349; formula C21H25N7O17P3, charge -3; SMILES NC(=O)c1ccc[n+]([C@@H]2O[C@H](COP(=O)([O-])OP(=O)([O-])OC[C@H]3O[C@@H](n4cnc5c(N)ncnc54)[C@H](OP(=O)([O-])[O-])[C@@H]3O)[C@@H](O)[C@H]2O)c1
Right side:
- GDP-4-dehydro-3,6-dideoxy-alpha-D-mannose [GDP-4-dehydro-3,6-dideoxy-α-D-mannose(2−)]: CHEBI:73931; formula C16H21N5O14P2, charge -2; SMILES C[C@H]1O[C@H](OP(=O)([O-])OP(=O)([O-])OC[C@H]2O[C@@H](n3cnc4c(=O)[nH]c(N)nc43)[C@H](O)[C@@H]2O)[C@@H](O)CC1=O
- NADPH [NADPH(4−)]: CHEBI:57783; formula C21H26N7O17P3, charge -4; SMILES NC(=O)C1=CN([C@@H]2O[C@H](COP(=O)([O-])OP(=O)([O-])OC[C@H]3O[C@@H](n4cnc5c(N)ncnc54)[C@H](OP(=O)([O-])[O-])[C@@H]3O)[C@@H](O)[C@H]2O)C=CC1
- H(+) [hydron]: CHEBI:15378; formula H, charge 1; SMILES [H+]
Reaction SMILES (left to right): C[C@@H]1O[C@H](OP(=O)([O-])OP(=O)([O-])OC[C@H]2O[C@@H](N3/C=N\C4=C3N=C(N)NC4=O)[C@H](O)[C@@H]2O)[C@@H](O)C[C@@H]1O.NC(=O)C1=CC=C[N+]([C@@H]2O[C@H](COP(=O)([O-])OP(=O)([O-])OC[C@H]3O[C@@H](N4C=NC5=C4N=CN=C5N)[C@H](OP(=O)([O-])[O-])[C@@H]3O)[C@@H](O)[C@H]2O)=C1>>C[C@H]1O[C@H](OP(=O)([O-])OP(=O)([O-])OC[C@H]2O[C@@H](N3/C=N\C4=C3N=C(N)NC4=O)[C@H](O)[C@@H]2O)[C@@H](O)CC1=O.NC(=O)C1=CN([C@@H]2O[C@H](COP(=O)([O-])OP(=O)([O-])OC[C@H]3O[C@@H](N4C=NC5=C4N=CN=C5N)[C@H](OP(=O)([O-])[O-])[C@@H]3O)[C@@H](O)[C@H]2O)C=CC1.[H+]
Status: approved, chemically balanced.

Enzymes curated in Swiss-Prot (1 proteins, 1 organisms):
- Yersinia pseudotuberculosis: colC (G4WJD3; experimental; PMID:15610039)

Literature: PMID:15610039

Enzyme classification: EC 1.1.1.356, GDP-L-colitose synthase
Cross-references: MetaCyc RXN-8955; KEGG R10421
Rhea entry RHEA:36563.
